RHEA:39511: (3R)-hydroxy-(15Z,18Z,21Z,24Z,27Z)-triacontapentaenoyl-CoA = (2E,15Z,18Z,21Z,24Z,27Z)-triacontahexaenoyl-CoA + H2O

Left side:
- (3R)-hydroxy-(15Z,18Z,21Z,24Z,27Z)-triacontapentaenoyl-CoA [(3R,15Z,18Z,21Z,24Z,27Z)-3-hydroxytriacontapentaenoyl-CoA(4−)]: CHEBI:76470; formula C51H80N7O18P3S, charge -4; SMILES CC/C=C\C/C=C\C/C=C\C/C=C\C/C=C\CCCCCCCCCCC[C@@H](O)CC(=O)SCCNC(=O)CCNC(=O)[C@H](O)C(C)(C)COP(=O)([O-])OP(=O)([O-])OC[C@H]1O[C@@H](n2cnc3c(N)ncnc32)[C@H](O)[C@@H]1OP(=O)([O-])[O-]
Right side:
- (2E,15Z,18Z,21Z,24Z,27Z)-triacontahexaenoyl-CoA [(2E,15Z,18Z,21Z,24Z,27Z)-triacontahexaenoyl-CoA(4−)]: CHEBI:76471; formula C51H78N7O17P3S, charge -4; SMILES CC/C=C\C/C=C\C/C=C\C/C=C\C/C=C\CCCCCCCCCCC/C=C/C(=O)SCCNC(=O)CCNC(=O)[C@H](O)C(C)(C)COP(=O)([O-])OP(=O)([O-])OC[C@H]1O[C@@H](n2cnc3c(N)ncnc32)[C@H](O)[C@@H]1OP(=O)([O-])[O-]
- H2O [water]: CHEBI:15377; formula H2O, charge 0; SMILES O
Reaction SMILES (left to right): CC/C=C\C/C=C\C/C=C\C/C=C\C/C=C\CCCCCCCCCCC[C@@H](O)CC(=O)SCCNC(=O)CCNC(=O)[C@H](O)C(C)(C)COP(=O)([O-])OP(=O)([O-])OC[C@H]1O[C@@H](N2C=NC3=C2N=CN=C3N)[C@H](O)[C@@H]1OP(=O)([O-])[O-]>>CC/C=C\C/C=C\C/C=C\C/C=C\C/C=C\CCCCCCCCCCC/C=C/C(=O)SCCNC(=O)CCNC(=O)[C@H](O)C(C)(C)COP(=O)([O-])OP(=O)([O-])OC[C@H]1O[C@@H](N2C=NC3=C2N=CN=C3N)[C@H](O)[C@@H]1OP(=O)([O-])[O-].[H]O[H]
Status: approved, chemically balanced.
Gene Ontology function: GO:0080023 (2E)-enoyl-CoA hydratase activity
Specific form of: a (3R)-3-hydroxyacyl-CoA = a (2E)-enoyl-CoA + H2O (RHEA:26526)

Literature: PMID:18554506
